Relations of Homo sapiens RPL21P29 in Comparative Toxicogenomics Database, through Pathway Commons

RPL21P29 is affected by chloropicrin [PMID 26352163].